Reaction: a reduced flavin + O2 + (1'S)-averantin = an oxidized flavin + (1'S,5'S)-5'-hydroxyaverantin + H2O
Not balanced or not checked.

The same reaction in each source database:
- MetaCyc: (1'S)-averantin + a reduced [NADPH-hemoprotein reductase] + dioxygen => (1'S,5'S)-hydroxyaverantin + an oxidized [NADPH-hemoprotein reductase] + H2O

Names: averantin hydroxylase
EC numbers: 1.14.14.116 (averantin hydroxylase)
Source identifiers: MetaCyc RXN-9481
MetaNetX MNXR150794
